Adenylate cyclase inhibitory pathway
Signed pathway graph from Reactome. Organism: Homo sapiens.

Gi alpha1:GDP is a complex of Gi alpha1:GDP:Adenylate cyclase:G alpha-olf:GDP complex
Adenylate cyclase (Mg2+ cofactor) is a complex of Gi alpha1:GDP:Adenylate cyclase:G alpha-olf:GDP complex
Gi alpha1:GTP:Adenylate cyclase complex is a complex of GNAI1, Adenylate cyclase (Mg2+ cofactor)
Gi alpha1:GTP:Adenylate cyclase:G alpha-olf:GTP complex is a complex of G alpha-olf:GTP complex, Gi alpha1:GTP:Adenylate cyclase complex
Gi alpha1:GTP:Adenylate cyclase:G alpha-olf:GTP complex activates or gives rise to (+) Gi alpha1:GTP:Adenylate cyclase:G alpha-olf:GDP complex; Gi alpha1:GDP:Adenylate cyclase:G alpha-olf:GDP complex; phosphate
G alpha-olf:GDP complex is a complex of Gi alpha1:GDP:Adenylate cyclase:G alpha-olf:GDP complex

Genes (1): GNAI1